Pathway figure: Dissecting genetic links between Alzheimer’s disease and type 2 diabetes mellitus in a systems biology way
Paper: Dissecting genetic links between Alzheimer’s disease and type 2 diabetes mellitus in a systems biology way. Peiyuan Kang, et al. Front Genet. 2022;13:1019860. PMC9523408, F6

Caption: Carbohydrate digestion and absorption pathway. G6PC2 and HK1 (AD DEGs) are colored in red and SLC2A2 (T2DM DEG) is colored in green.
